Pathway figure: MRE11 complex: starting from the ends
Paper: The MRE11 complex: starting from the ends. Travis H. Stracker, et al. Nat Rev Mol Cell Biol. ;12(2):90-103. PMC3905242, F4
Possible Homo sapiens genes, matched automatically to the figure's text: LIG4, MRE11, ATM, BID, RAD50, H2AX
Possible Mus musculus genes, matched automatically to the figure's text: Lig4, Atm, Bid, Rad50, H2ax

Caption: a | Domain structure of the MRE11 complex. The Nijmegen breakage syndrome 1 (NBS1; also known as nibrin), meiotic recombination 11 (MRE11) and RAD50 components of the human MRE11 complex are illustrated. Domains are indicated by name with the corresponding amino acid numbers shown. Human disease mutations are indicated in green. Mouse alleles are indicated in red and `humanized' mouse alleles in blue. This figure is drawn to scale. b | The MRE11 complex has multiple roles in activating apoptosis after double-strand break (DSB) exposure. The complex activates ataxia-telangiectasia mutated (ATM) and facilitates the phosphorylation of select ATM substrates, including CHK2 and BH3-interacting domain death agonist (BID), to promote p53-dependent apoptosis through the carboxyl terminus of NBS1. CHK2 signals in parallel, and is possibly activated by the DNA-dependent protein kinase catalytic subunit (DNA-PKcs). Mouse alleles affecting various steps in the signalling pathway are indicated. Alleles in red impair apoptosis in both the haematopoietic and nervous system and alleles in green affect the haematopoietic but not the nervous system. c | Genetic interactions between mouse MRE11 complex alleles. MRE11 complex alleles used for genetic analyses are shown in green, components of the non-homologous end-joining (NHEJ; also known as classical (C)-NHEJ) machinery are shown in blue and other DNA damage or cell-cycle regulators are shown in red. Connecting lines indicate that genetic crosses have been analysed. Blue lines indicate that no synthetic interactions were identified, green lines indicate that synthetic interactions were identified, and red lines indicate synthetic lethality. Dashed lines indicate incomplete penetrance of synthetic lethality. Interacting alleles are classified by their major functions of the DNA damage response, although they may affect other aspects of the response. ATLD, ataxia-telangiectasia-like disease; BRCT, BRCA1 C-terminal; FHA, Forkhead-associated; h, humanized; m, mouse; NBSLD, NBS-like disorder; PIKK, PI3K-related protein kinase.
